cholesterol
Type: small molecule
Organism: Homo sapiens
Identifier: CHEBI:16113

Targets:
cholesterol (small molecule) up-regulates the activity of SOAT1 by chemical activation. PMID 31848472
cholesterol (small molecule) up-regulates the quantity of pregnenolone (small molecule) as its precursor. PMID 33117906
cholesterol (small molecule) up-regulates the quantity of RAC1 by relocalization. PMID 31827278